2-deoxyribose 5-phosphate
Homo sapiens, Comparative Toxicogenomics Database, MeSH C058245

Effects on cell and tissue processes:
- [Ribavirin affects carbohydrate metabolic process] which results in decreased abundance of 2-deoxyribose 5-phosphate, in Lung, Cell Line, Tumor (PMID 36529159)
- [sodium arsenite affects carbohydrate metabolic process] which results in decreased abundance of 2-deoxyribose 5-phosphate, in Hep G2 Cells (PMID 38734222)
